[HPr protein]-O-phospho-L-serine (cpd42158) in ModelSEED biochemistry

Formed in:
- ATP + [HPr protein]-L-serine <=> ADP + H+ + [HPr protein]-O-phospho-L-serine (rxn52318)
Consumed in:
- Phosphate + H+ + [HPr protein]-O-phospho-L-serine <=> PPi + [HPr protein]-L-serine (rxn52319)